EC 1.14.11.2: procollagen-proline 4-dioxygenase (BRENDA) (part 4 of 10)
Reaction: Procollagen L-proline + 2-oxoglutarate + O2 = procollagen trans-4-hydroxy-L-proline + succinate + CO2
Stability in Homo sapiens: labile in tissue extracts [Kivirikko 1982]; stabilization by NaCl, detergents [Kivirikko 1982]; unstable in absence of 2-oxoglutarate and either Fe2+ or ascorbate [Gunzler 1987]
Crystal structure in Homo sapiens: hanging-drop vapour diffusion, 0.002 ml of 10 mg/ml protein solution in 20 mM bis-Tris, 100 mM glycine, pH 6.8 is mixed with 0.002 ml reservoir solution containing 1.2-1.7 M ammonium phosphate, pH 8.2-8.6, crystals diffract to 3.0 A [ekkala 2003]; hanging drop vapour diffusion method [McDonough 2006]; recombinant catalytic domain of PHD2 in complex with the C-terminal oxygen-dependent degradation domain of HIF-1alpha, 20°C, 100 nl protein solution containing 40 mg/ml protein in 50 mM Tris-HCl, pH 7.5, 1 mM MnCl2, 1 mM NOG, and 0.1 mM HIF-1alpha CODD556-574 mixed with 100 nl of well solution consisting of 0.2 M MgCl2 and 20% PEG 3350, A tPHD2-Fe2+-B-CODD568-574 crystal is obtained by soaking preformed PHD2181-426-Fe2+-B crystals in 50% sodium malonate, pH 7.5, solution containing 10 mM 4R-hydroxylated Pro564 HIF-1alpha CODD556-574(Hyp564) peptide under anaerobic conditions for 72 h. The PHD2-Fe2+-inhibitor complexes crystallize in an apparently homotrimeric form, method optimization, X-ray diffraction structure determination and analysis at 2.0-2.3 A resolution, molecular replacement [Chowdhury 2009]; crystal structures of the PSB domain of the human C-P4H isoform II (PSB-II) complexed with and without various short proline-rich peptides are described [Murthy 2018]
Cloning in Homo sapiens: beta-subunit [Pihlajaniemi 1987]; preparation of cDNA clones for the two subunits, expression in Escherichia coli [Kivirikko 1987]; alpha-subunit [Helaakoski 1989]; expression of histidine and cysteine mutant alpha subunits together with the wild-type beta subunit in insect cells by means of baculovirus vectors [Lamberg 1995]; infection of cells with recombinant viruses encoding type XII minicollagen together with various combinations of recombinant viruses encoding the wild-type or mutant enzyme, analysis of the contributions of the various cellular post-translational modifications to the assembly of trimeric type XII minicollagen, study of the conditions required for the production of disulfide-bonded type XII minicollagen in insect cells using the baculovirus expression system [Mazzorana 1996]; cloning of the alpha-II subunit, coexpression with the beta subunit in insect cells [Annunen 1997]; expression, of alpha (I) subunit in Escherichia coli [ekkala 2003]; expression in Sf9 insect cells, HEK293T cells, in vitro transcription/translation in rabbit reticulocyte lysate [Tuckerman 2004]; in vitro transcription/translation in rabbit reticulocyte lysate [Tuckerman 2004]; expression in Sf9 insect cells [Hirsila 2003]; expression in Escherichia coli [Hieta 2003, Kersteen 2004, Vasta 2017]; expression in insect cells and HEK-293 cells [Kukkola 2003]; expressed in Trichoplusia ni and Drosophila melanogaster S2 cells [Li 2005]; expressed in MCF7, U2OS, HEK-293T, MEF and HUVEC cells [Tian 2006]; expressed in Escherichia coli [Neubauer 2007, Choi 2005, McDonough 2006, Vasta 2013]; expressed in Escherichia coli strains BL21 and RB791 [Neubauer 2005]; recombinant expression of the three isozymes [Myllyharju 2008]; co-expression of prolyl-4-hydroxylase with collagen type I and lysyl hydroxylase 3 in transgenic tobacco plants resulting in production of bioactive, post-translationally modified, heterotrimeric, human recombinant type-I collagen, overview [Stein 2009]; expression of wild-type and mutant enzymes in Escherichia coli strain Origami DE3 [Gorres 2009b]; expression of wild-type and mutant enzymes in Escherichia coli strain BL21(DE3) [Chowdhury 2009]; determination of PHD3 mRNA by real-time PCR [Xue 2010]; recombinant human PHD2 (corresponding to residues 178-426 of the full-length PHD2 sequence) is expressed as a GST-fusion protein in Escherichia coli [Pektas 2013]; a human embryonic kidney (HEK) 293 cell line is generated expressing FLAG-tagged PHD2 [Song 2013]
Cloning in Homo sapiens: gene P4HA2, enzyme expression analysis, P4HA2 is associated with expression of Col1A1, Col3A1, and Col4A1 during breast cancer development and progression [Xiong 2014]; gene P4halpha1, quantitative real-time PCR enzyme expression analysis [Liu 2015]
Purification in Homo sapiens: using affinity chromatography on a column containing poly-(L-proline) linked to agarose, elution with the same polypeptide of a lower molecular weight, and gel filtration [Kivirikko 1980, Kivirikko 1982, Kuutti 1975]; using chromatography on DEAE-cellulose column, affinity column, anion-exchange chromatography and a second chromatography on DEAE-cellulose column [Guzman 1992]; using ammonium sulfate fractionation, affinity chromatography on poly(L-proline) coupled to Sepharose 4B, DEAE-cellulose chromatography, and gel filtration [Gunzler 1988a, Gunzler 1988b, Gunzler 1987]; using affinity chromatography, ion-exchange chromatography and gel filtration [Kivirikko 1987]; of the recombinant enzyme, using an affinity purification procedure based on the use of a histidine tag in the N terminus of the protein disulfide-isomerase/beta polypeptide [Annunen 1997]; recombinant C-P4H alpha(I) subunit [ekkala 2003]; recombinant P4H, poly(proline)-affinity column, anion-exchange, gel filtration [Kersteen 2004]; L-proline affinity chromatography and HiTrap Q Sepharose column chromatography [Neubauer 2005]; Ni2+-affinity chromatography and HiLoad Superdex200 gel filtration [Choi 2005]; Ni-NTA column chromatography and gel filtration [McDonough 2006]; recombinant isozymes [Myllyharju 2008]; recombinant wild-type and mutant enzymes from Escherichia coli strain Origami DE3 [Gorres 2009b]; recombinant wild-type and mutant enzymes from Escherichia coli strain Bl21(DE3) [Chowdhury 2009]
Application in Homo sapiens: medicine (in culture, gingival fibroblasts from Chinese patients with hereditary gingival fibromatosis show similar growth characteristics to fibroblasts isolated from control. mRNA and protein levels of prolyl 4-hydroxylase alpha and type I collagen are higher than those in control. For prolyl 4-hydroxylase alpha(II), prolyl 4-hydroxylase alpha(II) and prolyl 4-hydroxylase beta, no differences between control and hereditary gingival fibromatosis are detected) [Meng 2007]; medicine (in aortic smooth muscle cell, expression of prolyl-4-hydroxylase is suppressed by tumor necrosis factor TNFalpha via the MKK4-JNK1 pathway, which induces histone 4 lysine 12 acetylation within the TNFalpha response element in the prolyl-4-hydroxylase promoter) [Zhang 2008]; drug development (P4H is a target for therapeutic drug development in various pathologies, e.g. angiogenesis, fibrosis, ischemia, anemia, and hypoxia, overview) [Myllyharju 2008]; medicine (potential applications of human recombinant collagen, produced by transgenic tobacco expressing the recombinant enzyme, in regenerative medicine) [Stein 2009]; drug development (the enzyme is a target for design of PHD inhibitors aimed at treating anemia and ischemic disease) [Chowdhury 2009]; diagnostics (activation of NF-kappaB is observed in colon cancer. PHD3 appears to be a tumor suppressor in colorectal cancer cells that inhibits IKKbeta/NF-kappaB signaling. Determination of PHD3 status could aid targeted therapy selection for patients with colorectal tumors that have increased NF-kappaB activity) [Xue 2010]; diagnostics (the prolyl-4-hydroxylase alpha subunit 2 is a biomarker for breast cancer progression. Increased mRNA levels of P4HA2 correlate with poor clinical outcome in breast cancer patients, which is independent of estrogen receptor status) [Xiong 2014]; medicine (the prolyl-4-hydroxylase alpha subunit 2 is a potential therapeutic target for the disorders associated with increased collagen deposition and a biomarker for breast cancer progression) [Xiong 2014]
Names used in Homo sapiens: alpha (I) subunit [ekkala 2003]; type I C-P4H [ekkala 2003, Hieta 2003, Neubauer 2005]; type I proyl 4-hydroxylase [Nissi 2004]; type II proyl 4-hydroxylase [Nissi 2004]; PHD1 [Tuckerman 2004, Tian 2006, Xue 2010, Tennant 2010]; PHD2 [Tuckerman 2004, Choi 2005, McDonough 2006, Chowdhury 2009, Xue 2010, Tennant 2010, Pektas 2013, Song 2013]; PHD3 [Tuckerman 2004, Cervera 2006, Xue 2010, Tennant 2010]; prolyl hydroxylase domain containing protein [Tuckerman 2004]; HIF-P4H-1 [Hirsila 2003]; HIF-P4H-2 [Hirsila 2003]; HIF-P4H-3 [Hirsila 2003]; C-P4H alpha(I) [Hieta 2003]; C-P4H alpha subunit (III) [Kukkola 2003]; HuPH4-I [Myllyharju 2003]; HuPH4-II [Myllyharju 2003]; P4H [Kersteen 2004, Li 2005, Chen 2006, Gorres 2009a, Myllyharju 2008, Stein 2009, Qi 2008, Gorres 2009b, Vasta 2013, Timmins 2017]; prolyl-4-hydroxylase [Li 2005, Cervera 2006, Chen 2006, Stein 2009, Vogel 2010, Timmins 2017]; HIF prolyl hydroxylase [Tian 2006, Chowdhury 2009]; prolyl hydroxylase domain 1 [Tian 2006]; PHD [Callapina 2005, Chowdhury 2009, Duran 2013]; prolyl hydroxylase [Callapina 2005, Vogel 2010, Spinella 2010]; C-P4H [Neubauer 2007, Neubauer 2005, Shi 2021, Murthy 2018]; collagen prolyl 4-hydroxylase [Neubauer 2007, Neubauer 2005, Vasta 2013, Shi 2021, Vasta 2017, Vasta 2018]; HIF-1alpha-specific prolyl-hydroxylase [Choi 2005]; hypoxia-inducible factor-1alpha-prolyl-hydroxylase 2 [Choi 2005]; PHD-1 [Cummins 2006]; prolyl hydroxylase-1 [Cummins 2006]; hypoxia-inducible factor prolyl hydroxylase [McDonough 2006]; Egl nine homolog [Villar 2007]; EGLN [Villar 2007]; prolyl 4-hydroxylase [Gorres 2009a, Myllyharju 2008, Qi 2008, Gorres 2009b]; the enzyme belongs to the P4H enzyme family of the 2-oxoglutarate-dependent dioxygenases [Myllyharju 2008]; the enzyme belongs to the alpha-ketoglutarate-dependent iron(II) dioxygenases [Gorres 2009b]; prolyl hydroxylase domain enzyme [Chowdhury 2009]; hypoxia inducible factor-prolyl hydroxylase [Xue 2010]; prolyl hydroxylase-3 [Xue 2010, Tennant 2010]; HPH-2 [Yum 2011]; prolyl hydroxylase domain protein 2 [Song 2013]; collagen prolyl-4-hydroxylase alpha subunit 2 [Xiong 2014]; P4ha2 [Xiong 2014]; prolyl-4-hydroxylase alpha subunit 2 [Xiong 2014]; P4H alpha1 [Liu 2015]; prolyl-4-hydroxylase alpha1 [Liu 2015]; CP4H1 [Vasta 2017]; CP4H [Vasta 2018]; collagen prolyl 4-hydroxylase 1 [Xiong 2018]; P4ha1 (P4H alpha 1 subunit) [Xiong 2018]; collagen prolyl 4-hydroxylase (type-II) [Murthy 2018]; PSB-II [Murthy 2018]

References:
[Pihlajaniemi 1987] Pihlajaniemi, T.; Helaakoski, T.; Tasanen, K.; Myllylä, R.; Huhtala, M.L.; Koivu, J.; Kivirikko, K.I. Molecular cloning of the beta-subunit of human prolyl 4-hydroxylase. This subunit and protein disulfide isomerase are products of the same gene (1987), EMBO J., 6, 643-649.
[Kivirikko 1980] Kivirikko, K.I.; Myllylä, R. The hydroxylation of prolyl and lysyl residues (1980), Enzymol. Post- transl. Modif. Proteins (Freedman, R. B. , Hawkins, H. C. , eds. ) Academic Press, New York, 1, 53-104.
[Kivirikko 1982] Kivirikko, K.I.; Myllylä, R. Posttranslational enzymes in the biosynthesis of collagen: intracellular enzymes (1982), Methods Enzymol., 82, 245-304.
[Guzman 1992] Guzman, N.A.; Ascari, W.Q.; Cutroneo, K.R.; Desnick, R.J. Comparison between avian and human prolyl 4-hydroxylases: studies on the holomeric enzymes and their constituent subunits (1992), J. Cell. Biochem., 48, 172-189.
[Gunzler 1988a] Gunzler, V.; Brocks, D.; Henke, S.; Myllylä, R.; Geiger, R.; Kivirikko, K.I. Syncatalytic inactivation of prolyl 4-hydroxylase by synthetic peptides containing the unphysiologic amino acid 5-oxaproline (1988), J. Biol. Chem., 263, 19498-19504.
[Gunzler 1988b] Gunzler, V.; Hanauske-Abel, H.M.; Myllylä, R.; Kaska, D.D.; Hanauske, A.; Kivirikko, K.I. Syncatalytic inactivation of prolyl 4-hydroxylase by anthracyclines (1988), Biochem. J., 251, 365-372.
[Gunzler 1987] Gunzler, V.; Hanauske-Abel, H.M.; Myllylä, R.; Mohr, J.; Kivirikko, K.I. Time-dependent inactivation of chick-embryo prolyl 4-hydroxylase by coumalic acid. Evidence for a syncatalytic mechanism (1987), Biochem. J., 242, 163-169.
[Kivirikko 1987] Kivirikko, K.I.; Myllylä, R. Recent developments in posttranslational modification: intracellular processing (1987), Methods Enzymol., 144, 96-114.
[Kuutti 1975] Kuutti, L.R.; Tuderman, L.; Kivirikko, K.I. Human prolyl hydroxylase. Purification, partial characterization and preparation of antiserum to the enzyme (1975), Eur. J. Biochem., 57, 181-188.
[Helaakoski 1989] Helaakoski, T.; Vuori, K.; Myllyla, R.; Kivirikko, K.I.; Pihlajaniemi, T. Molecular cloning of the a-subunit of human prolyl 4-hydroxylase: the complete cDNA-derived amino acid sequence and evidence for alternative splicing of RNA transcripts (1989), Proc. Natl. Acad. Sci. USA, 86, 4392-4396.
[Lamberg 1995] Lamberg, A.; Pihlajaniemi, T.; Kivirikko, K.I. Site-directed mutagenesis of the a subunit of human prolyl 4-hydroxylase. Identification of three histidine residues critical for catalytic activity (1995), J. Biol. Chem., 270, 9926-9931.
[Mazzorana 1996] Mazzorana, M.; Snellman, A.; Kivirikko, K.I.; van der Rest, M.; Pihlajaniemi, T. Involvement of prolyl 4-hydroxylase in the assembly of trimeric minicollagen XII. Study in baculovirus expression system (1996), J. Biol. Chem., 271, 29003-29008.
[Annunen 1997] Annunen, P.; Helaakoski, T.; Myllyharju, J.; Veijola, J.; Pihlajaniemi, T.; Kivirikko, K.I. Cloning of the human prolyl 4-hydroxylase a subunit isoform a(II) and characterization of the type II enzyme tetramer. The a(I) and a(II) subunits do not form a mixed a(I)a(II)b2 tetramer (1997), J. Biol. Chem., 272, 17342-17348.
[ekkala 2003] ekkala, M.; Hieta, R.; Kursula, P.; Kivirikko, K.I.; Wierenga, R.K.; Myllyharju, J. Crystallization of the proline-rich-peptide binding domain of human type I collagen prolyl 4-hydroxylase (2003), Acta Crystallogr. Sect. D, 59, 940-942.
[Nissi 2004] Nissi, R.; Bohling, T.; Autio-Harmainen, H. Immunofluorescence localization of prolyl 4-hydroxylase isoenzymes and type I and II collagens in bone tumours: type I enzyme predominates in osteosarcomas and chondrosarcomas, whereas type II enzyme predominates in their benign counterparts (2004), Acta Histochem., 106, 111-121.
[Tuckerman 2004] Tuckerman, J.R.; Zhao, Y.; Hewitson, K.S.; Tian, Y.M.; Pugh, C.W.; Ratcliffe, P.J.; Mole, D.R. Determination and comparison of specific activity of the HIF-prolyl hydroxylases (2004), FEBS Lett., 576, 145-150.
[Hirsila 2003] Hirsila, M.; Koivunen, P.; Gunzler, V.; Kivirikko, K.I.; Myllyharju, J. Characterization of the human prolyl 4-hydroxylases that modify the hypoxia-inducible factor (2003), J. Biol. Chem., 278, 30772-30780.
[Hieta 2003] Hieta, R.; Kukkola, L.; Permi, P.; Pirilae, P.; Kivirikko, K.I.; Kilpelaeinen, I.; Myllyharju, J. The peptide-substrate-binding domain of human collagen prolyl 4-hydroxylases: backbone assignments, secondary structure, and binding of proline-rich peptides (2003), J. Biol. Chem., 278, 34966-34974.
[Kukkola 2003] Kukkola, L.; Hieta, R.; Kivirikko, K.I.; Myllyharju, J. Identification and characterization of a third human, rat, and mouse collagen prolyl 4-hydroxylase isoenzyme (2003), J. Biol. Chem., 278, 47685-47693.
[Myllyharju 2003] Myllyharju, J. Prolyl 4-hydroxylases, the key enzymes of collagen biosynthesis (2003), Matrix Biol., 22, 15-24.
[Kersteen 2004] Kersteen, E.A.; Higgin, J.J.; Raines, R.T. Production of human prolyl 4-hydroxylase in Escherichia coli (2004), Protein Expr. Purif., 38, 279-291.
[Li 2005] Li, H.C.; Huang, C.C.; Chen, S.F.; Chou, M.Y. Assembly of homotrimeric type XXI minicollagen by coexpression of prolyl 4-hydroxylase in stably transfected Drosophila melanogaster S2 cells (2005), Biochem. Biophys. Res. Commun., 336, 375-385.
[Tian 2006] Tian, Y.M.; Mole, D.R.; Ratcliffe, P.J.; Gleadle, J.M. Characterization of different isoforms of the HIF prolyl hydroxylase PHD1 generated by alternative initiation (2006), Biochem. J., 397, 179-186.
[Cervera 2006] Cervera, A.M.; Apostolova, N.; Luna-Crespo, F.; Sanjuan-Pla, A.; Garcia-Bou, R.; McCreath, K.J. An alternatively spliced transcript of the PHD3 gene retains prolyl hydroxylase activity (2006), Cancer Lett., 233, 131-138.
[Callapina 2005] Callapina, M.; Zhou, J.; Schnitzer, S.; Metzen, E.; Lohr, C.; Deitmer, J.W.; Bruene, B. Nitric oxide reverses desferrioxamine- and hypoxia-evoked HIF-1alpha accumulation--implications for prolyl hydroxylase activity and iron (2005), Exp. Cell Res., 306, 274-284.
[Chen 2006] Chen, L.; Shen, Y.H.; Wang, X.; Wang, J.; Gan, Y.; Chen, N.; Wang, J.; LeMaire, S.A.; Coselli, J.S.; Wang, X.L. Human prolyl-4-hydroxylase alpha(I) transcription is mediated by upstream stimulatory factors (2006), J. Biol. Chem., 281, 10849-10855.
[Neubauer 2007] Neubauer, A.; Soini, J.; Bollok, M.; Zenker, M.; Sandqvist, J.; Myllyharju, J.; Neubauer, P. Fermentation process for tetrameric human collagen prolyl 4-hydroxylase in Escherichia coli: improvement by gene optimisation of the PDI/beta subunit and repeated addition of the inducer anhydrotetracycline (2007), J. Biotechnol., 128, 308-321.
[Neubauer 2005] Neubauer, A.; Neubauer, P.; Myllyharju, J. High-level production of human collagen prolyl 4-hydroxylase in Escherichia coli (2005), Matrix Biol., 24, 59-68.
[Choi 2005] Choi, K.O.; Lee, T.; Lee, N.; Kim, J.H.; Yang, E.G.; Yoon, J.M.; Kim, J.H.; Lee, T.G.; Park, H. Inhibition of the catalytic activity of hypoxia-inducible factor-1alpha-prolyl-hydroxylase 2 by a MYND-type zinc finger (2005), Mol. Pharmacol., 68, 1803-1809.
[Cummins 2006] Cummins, E.P.; Berra, E.; Comerford, K.M.; Ginouves, A.; Fitzgerald, K.T.; Seeballuck, F.; Godson, C.; Nielsen, J.E.; Moynagh, P.; Pouyssegur, J.; Taylor, C.T. Prolyl hydroxylase-1 negatively regulates IkappaB kinase-beta, giving insight into hypoxia-induced NFkappaB activity (2006), Proc. Natl. Acad. Sci. USA, 103, 18154-18159.
[McDonough 2006] McDonough, M.A.; Li, V.; Flashman, E.; Chowdhury, R.; Mohr, C.; Lienard, B.M.; Zondlo, J.; Oldham, N.J.; Clifton, I.J.; Lewis, J.; McNeill, L.A.; Kurzeja, R.J.; Hewitson, K.S.; Yang, E.; Jordan, S.; Syed, R.S.; Schofield, C.J. Cellular oxygen sensing: Crystal structure of hypoxia-inducible factor prolyl hydroxylase (PHD2) (2006), Proc. Natl. Acad. Sci. USA, 103, 9814-9819.
[Meng 2007] Meng, L.; Huang, M.; Ye, X.; Fan, M.; Bian, Z. Increased expression of collagen prolyl 4-hydroxylases in Chinese patients with hereditary gingival fibromatosis (2007), Arch. Oral Biol., 52, 1209-1214.
[Villar 2007] Villar, D.; Vara-Vega, A.; Landazuri, M.O.; Del Peso, L. Identification of a region on hypoxia-inducible-factor prolyl 4-hydroxylases that determines their specificity for the oxygen degradation domains (2007), Biochem. J., 408, 231-240.
[Zhang 2008] Zhang, C.; Zhang, M.; Shen, Y.H.; Burks, J.K.; Li, X.; LeMaire, S.A.; Yoshimura, K.; Aoki, H.; Matsuzaki, M.; An, F.; Engler, D.A.; Matsunami, R.K.; Coselli, J.S.; Zhang, Y.; Wang, X.L. Role of NonO-histone interaction in TNFalpha-suppressed prolyl-4-hydroxylase alpha 1 (2008), Biochim. Biophys. Acta, 1783, 1517-1528.
[Gorres 2009a] Gorres, K.L.; Raines, R.T. Direct and continuous assay for prolyl 4-hydroxylase (2009), Anal. Biochem., 386, 181-185.
[Myllyharju 2008] Myllyharju, J. Prolyl 4-hydroxylases, key enzymes in the synthesis of collagens and regulation of the response to hypoxia, and their roles as treatment targets (2008), Ann. Med., 40, 402-417.
[Stein 2009] Stein, H.; Wilensky, M.; Tsafrir, Y.; Rosenthal, M.; Amir, R.; Avraham, T.; Ofir, K.; Dgany, O.; Yayon, A.; Shoseyov, O. Production of bioactive, post-translationally modified, heterotrimeric, human recombinant type-I collagen in transgenic tobacco (2009), Biomacromolecules, 10, 2640-2645.
[Qi 2008] Qi, H.H.; Ongusaha, P.P.; Myllyharju, J.; Cheng, D.; Pakkanen, O.; Shi, Y.; Lee, S.W.; Peng, J.; Shi, Y. Prolyl 4-hydroxylation regulates Argonaute 2 stability (2008), Nature, 455, 421-424.
[Gorres 2009b] Gorres, K.L.; Pua, K.H.; Raines, R.T. Stringency of the 2-His-1-Asp active-site motif in prolyl 4-hydroxylase (2009), PLoS ONE, 4, e7635.
[Chowdhury 2009] Chowdhury, R.; McDonough, M.A.; Mecinovic, J.; Loenarz, C.; Flashman, E.; Hewitson, K.S.; Domene, C.; Schofield, C.J. Structural basis for binding of hypoxia-inducible factor to the oxygen-sensing prolyl hydroxylases (2009), Structure, 17, 981-989.
[Xue 2010] Xue, J.; Li, X.; Jiao, S.; Wei, Y.; Wu, G.; Fang, J. Prolyl hydroxylase-3 is down-regulated in colorectal cancer cells and inhibits IKKbeta independent of hydroxylase activity (2010), Gastroenterology, 138, 606-615.
[Vogel 2010] Vogel, S.; Wottawa, M.; Farhat, K.; Zieseniss, A.; Schnelle, M.; Le-Huu, S.; von Ahlen, M.; Malz, C.; Camenisch, G.; Katschinski, D.M. Prolyl hydroxylase domain (PHD) 2 affects cell migration and F-actin formation via RhoA/rho-associated kinase-dependent cofilin phosphorylation (2010), J. Biol. Chem., 285, 33756-33763.
[Tennant 2010] Tennant, D.A.; Gottlieb, E. HIF prolyl hydroxylase-3 mediates alpha-ketoglutarate-induced apoptosis and tumor suppression (2010), J. Mol. Med., 88, 839-849.
[Spinella 2010] Spinella, F.; Rosano, L.; Del Duca, M.; Di Castro, V.; Nicotra, M.R.; Natali, P.G.; Bagnato, A. Endothelin-1 inhibits prolyl hydroxylase domain 2 to activate hypoxia-inducible factor-1alpha in melanoma cells (2010), PLoS ONE, 5, e11241.
[Pektas 2013] Pektas, S.; Knapp, M.J. Substrate preference of the HIF-prolyl hydroxylase-2 (PHD2) and substrate-induced conformational change (2013), J. Inorg. Biochem., 126, 55-60.
[Yum 2011] Yum, S.; Choi, J.; Hong, S.; Park, M.H.; Lee, J.; Ha, N.C.; Jung, Y. Hyperoxia attenuates the inhibitory effect of nitric oxide donors on HIF prolyl-4-hydroxylase-2: Implication on discriminative effect of nitric oxide on HIF prolyl-4-hydroxylase-2 and collagen prolyl-4-hydroxylase (2011), Biochem. Pharmacol., 82, 485-490.
[Vasta 2013] Vasta, J.D.; Higgin, J.J.; Kersteen, E.A.; Raines, R.T. Bioavailable affinity label for collagen prolyl 4-hydroxylase (2013), Bioorg. Med. Chem., 21, 3597-3601.
[Song 2013] Song, D.; Li, L.S.; Heaton-Johnson, K.J.; Arsenault, P.R.; Master, S.R.; Lee, F.S. Prolyl hydroxylase domain protein 2 (PHD2) binds a Pro-Xaa-Leu-Glu motif, linking it to the heat shock protein 90 pathway (2013), J. Biol. Chem., 288, 9662-9674.
[Duran 2013] Duran, R.V.; MacKenzie, E.D.; Boulahbel, H.; Frezza, C.; Heiserich, L.; Tardito, S.; Bussolati, O.; Rocha, S.; Hall, M.N.; Gottlieb, E. HIF-independent role of prolyl hydroxylases in the cellular response to amino acids (2013), Oncogene, 32, 4549-4556.
[Xiong 2014] Xiong, G.; Deng, L.; Zhu, J.; Rychahou, P.G.; Xu, R. Prolyl-4-hydroxylase alpha subunit 2 promotes breast cancer progression and metastasis by regulating collagen deposition (2014), BMC Cancer, 14, 1-1 .
[Liu 2015] Liu, X.; Huang, X.; Chen, L.; Zhang, Y.; Li, M.; Wang, L.; Ge, C.; Wang, H.; Zhang, M. Mechanical stretch promotes matrix metalloproteinase-2 and prolyl-4-hydroxylase alpha1 production in human aortic smooth muscle cells via Akt-p38 MAPK-JNK signaling (2015), Int. J. Biochem. Cell Biol., 62, 15-23 .
[Timmins 2017] Timmins, A.; Saint-Andre, M.; de Visser, S.P. Understanding how prolyl-4-hydroxylase structure steers a ferryl oxidant toward scission of a strong C-H bond (2017), J. Am. Chem. Soc., 139, 9855-9866 .
[Shi 2021] Shi, R.; Gao, S.; Zhang, J.; Xu, J.; Graham, L.; Yang, X.; Li, C. Collagen prolyl 4-hydroxylases modify tumor progression (2021), Acta Biochim. Biophys. Sin. (Shanghai), 53, 805-814 .
[Vasta 2017] Vasta, J.D.; Choudhary, A.; Jensen, K.H.; McGrath, N.A.; Raines, R.T. Prolyl 4-hydroxylase substrate isosteres in which an (E)- or (Z)-alkene replaces the prolyl peptide bond (2017), Biochemistry, 56, 219-227 .
[Vasta 2018] Vasta, J.D.; Raines, R.T. Collagen prolyl 4-hydroxylase as a therapeutic target (2018), J. Med. Chem., 61, 10403-10411 .
[Xiong 2018] Xiong, G.; Stewart, R.L.; Chen, J.; Gao, T.; Scott, T.L.; Samayoa, L.M.; OConnor, K.; Lane, A.N.; Xu, R. Collagen prolyl 4-hydroxylase 1 is essential for HIF-1alpha stabilization and TNBC chemoresistance (2018), Nat. Commun., 9, 4456 .
[Murthy 2018] Murthy, A.V.; Sulu, R.; Koski, M.K.; Tu, H.; Anantharajan, J.; Sah-Teli, S.K.; Myllyharju, J.; Wierenga, R.K. Structural enzymology binding studies of the peptide-substrate-binding domain of human collagen prolyl 4-hydroxylase (type-II) High affinity peptides have a PxGP sequence motif (2018), Protein Sci., 27, 1692-1703 .